Curated chemical-gene interactions, Comparative Toxicogenomics Database
Organism: Pagrus major

The compound affects the expression of mRNA:
- HAMP (PMID 22610821)

Interactions in context:
- the compound affects the reaction [Lipopolysaccharides results in increased expression of HAMP mRNA] (PMID 22610821)

Compound: Benzo(a)pyrene (MeSH D001564)
